Steps of a mouse lipid pathway (LIPID MAPS):

Start: Arachidonic acid [5Z,8Z,11Z,14Z-eicosatetraenoic acid] (C20H32O2), LMFA01030001, formed by Pla2g5, Pla2g6, Pla2g4a, Pla2g4b
1. Arachidonic acid => PGG2 [9S,11R-epidioxy-15S-hydroperoxy-5Z,13E-prostadienoic acid] (C20H32O6), LMFA03010009; enzyme: Ptgs1, Ptgs2
2. PGG2 => PGH2 [9S,11R-epidioxy-15S-hydroxy-5Z,13E-prostadienoic acid] (C20H32O5), LMFA03010010; enzyme: Ptgs1, Ptgs2
3. PGH2 => PGF2α [9S,11R,15S-trihydroxy-5Z,13E-prostadienoic acid] (C20H34O5), LMFA03010002

Name of this entry: PGF2a Biosynthesis.